Picibanil
Homo sapiens, Comparative Toxicogenomics Database, MeSH D010844

Picibanil results in increased secretion of protein:
- CCL3, CCL4, IFNG, IL10, IL18, TNF (PMID 15289356)
